Organism: Homo sapiens

Regulation collected from pathway and interaction resources:
1. IKBKB (Inhibitor of nuclear factor kappa-B kinase subunit beta) activates [this gene product] [InnateDB, IntAct, PhosphoSite, REACH, SIGNOR, Sparser, iPTMnet; PMID 21399639, 21738525, 23873783, 24613200, 25756944, 26526615, 30405005, 30428538]
2. CDK1 (Cyclin-dependent kinase 1) activates [this gene product] [HINT, HPRD, PhosphoSite, REACH, RLIMS-P, SIGNOR, iPTMnet, phosphoELM; PMID 21871177, 28521470, 19059439, 19081932, 19458393]
3. PRKCD (Protein kinase C delta type) activates [this gene product] [HPRD, PhosphoSite, REACH, SIGNOR, iPTMnet, phosphoELM; PMID 15950189, 19059439, 20041225, 21738525]
4. MAPK3 (Mitogen-activated protein kinase 3) activates [this gene product] [PhosphoNetworks, PhosphoSite, REACH, SIGNOR, iPTMnet, phosphoELM; PMID 15950189, 20041225, 21738525]
5. CDK2 (Cyclin-dependent kinase 2) acts on [this gene product] [HPRD, NetworKIN, PhosphoSite, RLIMS-P, iPTMnet, phosphoELM; PMID 17570479, 28521470]
6. MAP3K14 (Mitogen-activated protein kinase kinase kinase 14) acts on [this gene product] [PhosphoPoint, SPIKE; PMID 14743216, 17145710]
7. MAP3K7 (Mitogen-activated protein kinase kinase kinase 7) acts on [this gene product] [PhosphoPoint, SPIKE; PMID 14743216, 17145710]
8. AKT1 (RAC-alpha serine/threonine-protein kinase) activates [this gene product] [PhosphoSite, SIGNOR, iPTMnet; PMID 20605787]
9. MAPK1 (Mitogen-activated protein kinase 1) activates [this gene product] [PhosphoNetworks, PhosphoSite, SIGNOR, iPTMnet, phosphoELM; PMID 15950189]
10. PPP2CA (Serine/threonine-protein phosphatase 2A catalytic subunit alpha isoform) inhibits [this gene product] [SIGNOR; PMID 15950189]
11. Signalling regulators without a cited paper, each activates [this gene product]: ABI1, ARF1, ARHGAP10, CTTN, EIF1, EIF1AX, EIF2S2, EIF5, EIF5B, EIF6, ENAH, RPS6KB1, WASF1, WASF2, WASL [Wang]
12. Phosphorylation at Ser6 by PRKCD [PhosphoSite, SIGNOR; PMID 15950189, 19059439]; PPP2CA [SIGNOR; PMID 15950189]
13. Phosphorylation at Thr42 by MAPK3 [KEA, PhosphoNetworks, PhosphoSite, REACH, SIGNOR, phosphoELM; PMID 15950189, 20041225, 21738525]; MAPK1 [KEA, PhosphoNetworks, PhosphoSite, SIGNOR, phosphoELM; PMID 15950189]
14. Phosphorylation at Thr70 by AKT1 [PhosphoSite, SIGNOR; PMID 20605787]
15. Phosphorylation at Ser209 by IKBKB [PhosphoSite, REACH, SIGNOR, Sparser; PMID 21399639, 21738525, 23873783, 24613200, 25756944, 26526615, 30405005, 30428538]
16. Phosphorylation at Thr221 by PRKCD [PhosphoSite, REACH, SIGNOR; PMID 19059439, 20041225, 21738525]; CDK1 [PhosphoSite, REACH, RLIMS-P, SIGNOR; PMID 21871177]
17. Phosphorylation at Ser225 by IKBKB [PhosphoSite]
18. Phosphorylation at Thr236 by CDK2 [HPRD, PhosphoSite, phosphoELM]
19. Phosphorylation at Thr237 by CDK1 [HPRD, PhosphoSite, phosphoELM]; PRKCD [HPRD, PhosphoSite, phosphoELM]; CDK2 [HPRD, PhosphoSite, phosphoELM]
20. Binding partners, no direction known: LTV1 [HINT, HuRI, IntAct; PMID 33961781, 32296183]; MDM2 [IntAct, Lit-BM-17; PMID 19656744]; NDRG1 [HPRD, SPIKE; PMID 17220478, 17145710]; NEDD8 [IntAct, SPIKE; PMID 18274552]; NFKB1 [HPRD, InnateDB, IntAct; PMID 18045535]; NFKBIA [HINT, InnateDB, IntAct; PMID 18045535, 21399639, 24457201]; RELA [HINT, HPRD, InnateDB, IntAct, SPIKE; PMID 18045535, 24457201, 26526615, 14743216, 17145710]; RPL9P7 [HPRD, SPIKE; PMID 16169070]; RPS10 [HINT, IntAct, Wang; PMID 23636399, 25901680, 25957688, 26155016, 27665925, 28723557, 28732596, 29143818, 29401259, 29875412, 31080011, 31160784, 32268098, 32680882, 32687489, 32744497, 32883864, 32908316, 32995777, 33009412, 33208940, 33289941, 33908345, 33961781, 35489072, 35732735, 36259929, 36302773, 36951107, 37020024, 37733586, 37802027, 37992713, 38227611, 38287194, 38641729, 30021884]; RPS16 [HINT, Wang; PMID 33961781, 35271311]; RPS17 [HINT, Wang; PMID 23636399, 25901680, 25957688, 26155016, 27665925, 28723557, 28732596, 29143818, 29401259, 29875412, 31080011, 31160784, 32268098, 32680882, 32687489, 32744497, 32883864, 32908316, 32995777, 33009412, 33208940, 33289941, 33908345, 33961781, 35489072, 35732735, 36259929, 36302773, 36951107, 37020024, 37733586, 37802027, 37992713, 38227611, 38287194, 38641729]; RPS2 [HINT, Wang; PMID 23636399, 25901680, 25957688, 26155016, 27665925, 28723557, 28732596, 29143818, 29875412, 31080011, 31160784, 32268098, 32680882, 32687489, 32744497, 32883864, 32908316, 32995777, 33009412, 33208940, 33289941, 33908345, 33961781, 35489072, 35732735, 36259929, 36302773, 36951107, 37020024, 37733586, 37802027, 37992713, 38227611, 38287194, 38641729]; RPS20 [HINT, Wang; PMID 23636399, 25901680, 25957688, 26155016, 27665925, 28723557, 28732596, 29143818, 29401259, 29875412, 31080011, 31160784, 32268098, 32680882, 32687489, 32744497, 32883864, 32908316, 32995777, 33009412, 33208940, 33289941, 33908345, 35489072, 35732735, 36259929, 36951107, 37020024, 37733586, 37802027, 37992713, 38227611, 38287194, 38641729]; RPS29 [HINT, Wang; PMID 23636399, 25901680, 25957688, 26155016, 27665925, 28723557, 28732596, 29143818, 29401259, 29875412, 31080011, 31160784, 32268098, 32680882, 32687489, 32744497, 32883864, 32908316, 32995777, 33009412, 33208940, 33289941, 33908345, 35489072, 35732735, 36259929, 36951107, 37020024, 37733586, 37802027, 37992713, 38227611, 38287194, 38641729]; SUMO1 [BioGRID, HINT, Lit-BM-17; PMID 21968017, 19596686]

Intercellular roles and location: ecm, intracellular

Target: RPS3
Identifier: P23396
Protein name: Small ribosomal subunit protein uS3